Possible Caenorhabditis elegans genes, matched automatically to the figure's text: cst-1, cst-2, mig-15, wts-1, yap-1

Caption: (A) In epithelium a canonical Hippo pathway functions, with potentially redundant CST-1 and CST-2 phosphorylating and activating WTS-1. WTS-1 in turn phosphorylates and inhibits YAP-1, keeping it out of the nucleus. Disruption of CST-1/2 or WTS-1 results in nuclear translocation of YAP-1. Rather than contributing to activation of WTS-1 to repress YAP-1, MIG-15 inhibits YAP-1 protein levels. (B) In intestine a non-canonical Hippo pathway functions. Unknown upstream inputs regulate WTS-1 to inhibit and retain YAP-1 out of the nucleus. Loss of WTS-1 causes nuclear translocation of YAP-1 but also L2 arrest, indicated as “Growth.” CST-1/2 and MIG-15 act redundantly to maintain growth via unknown mechanisms, since their loss does not cause tagged YAP-1 to enter the nucleus
Paper: Caenorhabditis elegans Uses Canonical and Non-canonical Hippo signaling. Linh Huynh, et al. bioRxiv. 2025 Aug 29;233(1). PMC12407797, F7
Pathway figure: Model for Hippo and Warts signaling in C. elegans
